Chorismate biosynthesis in Hyphomonas neptunium (strain ATCC 15444)

Class: Metabolic intermediate biosynthesis

Sub-pathway: chorismate from D-erythrose 4-phosphate and phosphoenolpyruvate
Step 2 of 7: 3-dehydroquinate synthase, gene aroB (HNE_0082), UniProt Q0C627, EC 4.2.3.4
  7-phospho-2-dehydro-3-deoxy-D-arabino-heptonate = 3-dehydroquinate + phosphate [RHEA:21968]
  Cofactors: Co(2+), Zn(2+), NAD(+)
  Location: Cytoplasm
  Function: Catalyzes the conversion of 3-deoxy-D-arabino-heptulosonate 7-phosphate (DAHP) to dehydroquinate (DHQ).
  Evidence for the pathway: by sequence model
Step 3 of 7: 3-dehydroquinate dehydratase, gene aroQ (HNE_2248), UniProt Q0C000, EC 4.2.1.10
  3-dehydroquinate = 3-dehydroshikimate + H2O [RHEA:21096]
  Evidence for the pathway: by sequence model
Step 4 of 7: Shikimate dehydrogenase (NADP(+)), gene aroE (HNE_0003), UniProt Q0C6A6, EC 1.1.1.25
  shikimate + NADP(+) = 3-dehydroshikimate + NADPH + H(+) [RHEA:17737]
  Evidence for the pathway: by sequence model
Step 6 of 7: 3-phosphoshikimate 1-carboxyvinyltransferase, gene aroA (HNE_0195), UniProt Q0C5R4, EC 2.5.1.19
  3-phosphoshikimate + phosphoenolpyruvate => 5-O-(1-carboxyvinyl)-3-phosphoshikimate + phosphate [RHEA:21256]
  Location: Cytoplasm
  Function: Catalyzes the transfer of the enolpyruvyl moiety of phosphoenolpyruvate (PEP) to the 5-hydroxyl of shikimate-3-phosphate (S3P) to produce enolpyruvyl shikimate-3-phosphate and inorganic phosphate.
  Evidence for the pathway: by sequence model
Step 7 of 7: Chorismate synthase, gene aroC (HNE_0823), UniProt Q0C3Z3, EC 4.2.3.5
  5-O-(1-carboxyvinyl)-3-phosphoshikimate = chorismate + phosphate [RHEA:21020]
  Cofactors: FMNH2
  Function: Catalyzes the anti-1,4-elimination of the C-3 phosphate and the C-6 proR hydrogen from 5-enolpyruvylshikimate-3-phosphate (EPSP) to yield chorismate, which is the branch point compound that serves as the starting substrate for the three terminal pathways of aromatic amino acid biosynthesis. This reaction introduces a second double bond into the aromatic ring system.
  Evidence for the pathway: by sequence model
